Curated chemical-gene interactions, Comparative Toxicogenomics Database
Organism: Homo sapiens

The compound results in increased expression of mRNA:
- CYP1A2, CYP2B6, CYP3A4 (PMID 19135037)

The compound results in increased activity of protein:
- CYP2B6 (PMID 19135037)

The compound results in decreased expression of mRNA:
- TERT (PMID 17273765)

Interactions in context:
- [the compound co-treated with Tretinoin] results in decreased expression of TERT mRNA (PMID 17273765)

Compound: UAB 30 (MeSH C112106)
